Exercise-Driven Metabolic Pathways in Healthy Cartilage
Exercise-Driven Metabolic Pathways in Healthy Cartilage. Alisa D. Blazek, et al. Osteoarthritis Cartilage. ;24(7):1210-1222. PMC4907806, F3

The metabolic map of PI3K-AKT signaling cascade demonstrating potential points regulated by exercise, providing an example of interdependent regulation of signaling cascades by exercise. The blue rectangles highlight the KEGG identified pathways that are regulated by exercise. Red ovals indicate the DEGs regulated by exercise. Pathways and genes that are regulated by exercise in each pathway are provided in .

Automatic matches of the figure's words to Homo sapiens gene names (unchecked): TEC, MAK, PPIA, BAD
Automatic matches of the figure's words to Mus musculus gene names (unchecked): Tec, Ve, Mak, Ppia, Cle, Bad
